Phloretin
Mus musculus, Comparative Toxicogenomics Database, MeSH D010693

Interactions in context:
- [coenzyme Q10 co-treated with biochanin A co-treated with Phloretin] inhibits the reaction [[sodium arsenite co-treated with Potassium Dichromate] results in decreased activity of ACHE protein] (PMID 35547012)
- Phloretin inhibits the reaction [[sodium arsenite co-treated with Potassium Dichromate] results in decreased activity of ACHE protein] (PMID 35547012)
- [[sodium arsenite results in increased abundance of Arsenic] which co-treated with Phloretin] results in increased activity of ACHE protein (PMID 33410021)
- bisphenol A diglycidyl ether affects the reaction [[cobaltous chloride co-treated with lipopolysaccharide, E coli O55-B5 co-treated with Phloretin] results in increased expression of ADIPOQ mRNA] (PMID 32408695)
- bisphenol A diglycidyl ether affects the reaction [[cobaltous chloride co-treated with Phloretin] affects the expression of ADIPOQ mRNA] (PMID 32408695)
- bisphenol A diglycidyl ether affects the reaction [[lipopolysaccharide, E coli O55-B5 co-treated with Phloretin] affects the expression of ADIPOQ mRNA] (PMID 32408695)
- bisphenol A diglycidyl ether inhibits the reaction [Phloretin inhibits the reaction [[cobaltous chloride co-treated with lipopolysaccharide, E coli O55-B5] results in decreased secretion of ADIPOQ protein]] (PMID 32408695)
- [cobaltous chloride co-treated with lipopolysaccharide, E coli O55-B5 co-treated with Phloretin] results in increased expression of ADIPOQ mRNA (PMID 32408695)
- [cobaltous chloride co-treated with Phloretin] affects the expression of ADIPOQ mRNA (PMID 32408695)
- [lipopolysaccharide, E coli O55-B5 co-treated with Phloretin] affects the expression of ADIPOQ mRNA (PMID 32408695)
- Phloretin inhibits the reaction [[cobaltous chloride co-treated with lipopolysaccharide, E coli O55-B5] results in decreased secretion of ADIPOQ protein] (PMID 32408695)
- bisphenol A diglycidyl ether affects the reaction [[cobaltous chloride co-treated with lipopolysaccharide, E coli O55-B5 co-treated with Phloretin] results in increased expression of ANGPTL4 mRNA] (PMID 32408695)
- bisphenol A diglycidyl ether affects the reaction [[cobaltous chloride co-treated with Phloretin] affects the expression of ANGPTL4 mRNA] (PMID 32408695)
- [cobaltous chloride co-treated with lipopolysaccharide, E coli O55-B5 co-treated with Phloretin] results in increased expression of ANGPTL4 mRNA (PMID 32408695)
- [cobaltous chloride co-treated with Phloretin] affects the expression of ANGPTL4 mRNA (PMID 32408695)
- bisphenol A diglycidyl ether inhibits the reaction [Phloretin inhibits the reaction [[cobaltous chloride co-treated with lipopolysaccharide, E coli O55-B5] results in increased expression of BAD protein]] (PMID 32408695)
- Phloretin inhibits the reaction [[cobaltous chloride co-treated with lipopolysaccharide, E coli O55-B5] results in increased expression of BAD protein] (PMID 32408695)
- [coenzyme Q10 co-treated with biochanin A co-treated with Phloretin] inhibits the reaction [[sodium arsenite co-treated with Potassium Dichromate] results in decreased activity of BCHE protein] (PMID 35547012)
- Phloretin inhibits the reaction [[sodium arsenite co-treated with Potassium Dichromate] results in decreased activity of BCHE protein] (PMID 35547012)
- Phloretin inhibits the reaction [[sodium arsenite results in increased abundance of Arsenic] which results in decreased activity of BCHE protein] (PMID 33410021)
- bisphenol A diglycidyl ether inhibits the reaction [Phloretin inhibits the reaction [[cobaltous chloride co-treated with lipopolysaccharide, E coli O55-B5] results in decreased expression of BCL2L1 protein]] (PMID 32408695)
- Phloretin inhibits the reaction [[cobaltous chloride co-treated with lipopolysaccharide, E coli O55-B5] results in decreased expression of BCL2L1 protein] (PMID 32408695)
- Phloretin inhibits the reaction [[cobaltous chloride co-treated with lipopolysaccharide, E coli O55-B5] results in increased expression of BCL2L11 protein] (PMID 32408695)
- [sodium arsenite co-treated with Potassium Dichromate co-treated with Phloretin co-treated with biochanin A co-treated with coenzyme Q10] results in increased activity of CAT protein (PMID 39177155)
- bisphenol A diglycidyl ether affects the reaction [[cobaltous chloride co-treated with lipopolysaccharide, E coli O55-B5 co-treated with Phloretin] results in increased expression of CCL2 mRNA] (PMID 32408695)
- bisphenol A diglycidyl ether affects the reaction [[cobaltous chloride co-treated with Phloretin] affects the expression of CCL2 mRNA] (PMID 32408695)
- bisphenol A diglycidyl ether affects the reaction [[lipopolysaccharide, E coli O55-B5 co-treated with Phloretin] affects the expression of CCL2 mRNA] (PMID 32408695)
- [cobaltous chloride co-treated with lipopolysaccharide, E coli O55-B5 co-treated with Phloretin] results in increased expression of CCL2 mRNA (PMID 32408695)
- [cobaltous chloride co-treated with Phloretin] affects the expression of CCL2 mRNA (PMID 32408695)
- [lipopolysaccharide, E coli O55-B5 co-treated with Phloretin] affects the expression of CCL2 mRNA (PMID 32408695)
- Phloretin inhibits the reaction [Acetaminophen results in increased activity of GPT protein] (PMID 30287234)
- bisphenol A diglycidyl ether affects the reaction [[cobaltous chloride co-treated with lipopolysaccharide, E coli O55-B5 co-treated with Phloretin] results in increased expression of HIF1A mRNA] (PMID 32408695)
- [cobaltous chloride co-treated with lipopolysaccharide, E coli O55-B5 co-treated with Phloretin] results in increased expression of HIF1A mRNA (PMID 32408695)
- bisphenol A diglycidyl ether affects the reaction [[cobaltous chloride co-treated with lipopolysaccharide, E coli O55-B5 co-treated with Phloretin] results in increased expression of IL1B mRNA] (PMID 32408695)
- bisphenol A diglycidyl ether affects the reaction [[cobaltous chloride co-treated with Phloretin] affects the expression of IL1B mRNA] (PMID 32408695)
- bisphenol A diglycidyl ether affects the reaction [[lipopolysaccharide, E coli O55-B5 co-treated with Phloretin] affects the expression of IL1B mRNA] (PMID 32408695)
- [cobaltous chloride co-treated with lipopolysaccharide, E coli O55-B5 co-treated with Phloretin] results in increased expression of IL1B mRNA (PMID 32408695)
- [cobaltous chloride co-treated with Phloretin] affects the expression of IL1B mRNA (PMID 32408695)
- [lipopolysaccharide, E coli O55-B5 co-treated with Phloretin] affects the expression of IL1B mRNA (PMID 32408695)
- bisphenol A diglycidyl ether affects the reaction [[cobaltous chloride co-treated with lipopolysaccharide, E coli O55-B5 co-treated with Phloretin] results in increased expression of IL6 mRNA] (PMID 32408695)
- bisphenol A diglycidyl ether affects the reaction [[cobaltous chloride co-treated with Phloretin] affects the expression of IL6 mRNA] (PMID 32408695)
- bisphenol A diglycidyl ether affects the reaction [[lipopolysaccharide, E coli O55-B5 co-treated with Phloretin] affects the expression of IL6 mRNA] (PMID 32408695)
- bisphenol A diglycidyl ether inhibits the reaction [Phloretin inhibits the reaction [[cobaltous chloride co-treated with lipopolysaccharide, E coli O55-B5] results in increased secretion of IL6 protein]] (PMID 32408695)
- [cobaltous chloride co-treated with lipopolysaccharide, E coli O55-B5 co-treated with Phloretin] results in increased expression of IL6 mRNA (PMID 32408695)
- [cobaltous chloride co-treated with Phloretin] affects the expression of IL6 mRNA (PMID 32408695)
- [lipopolysaccharide, E coli O55-B5 co-treated with Phloretin] affects the expression of IL6 mRNA (PMID 32408695)
- Phloretin inhibits the reaction [[cobaltous chloride co-treated with lipopolysaccharide, E coli O55-B5] results in increased secretion of IL6 protein] (PMID 32408695)
- bisphenol A diglycidyl ether affects the reaction [[cobaltous chloride co-treated with lipopolysaccharide, E coli O55-B5 co-treated with Phloretin] results in increased expression of LEP mRNA] (PMID 32408695)
- bisphenol A diglycidyl ether affects the reaction [[cobaltous chloride co-treated with Phloretin] affects the expression of LEP mRNA] (PMID 32408695)
- bisphenol A diglycidyl ether affects the reaction [[lipopolysaccharide, E coli O55-B5 co-treated with Phloretin] affects the expression of LEP mRNA] (PMID 32408695)
- [cobaltous chloride co-treated with lipopolysaccharide, E coli O55-B5 co-treated with Phloretin] results in increased expression of LEP mRNA (PMID 32408695)
- [cobaltous chloride co-treated with Phloretin] affects the expression of LEP mRNA (PMID 32408695)
- [lipopolysaccharide, E coli O55-B5 co-treated with Phloretin] affects the expression of LEP mRNA (PMID 32408695)
- Phloretin inhibits the reaction [[cobaltous chloride co-treated with lipopolysaccharide, E coli O55-B5] results in increased secretion of LEP protein] (PMID 32408695)
- [[sodium arsenite results in increased abundance of Arsenic] which co-treated with Phloretin] results in increased expression of NFE2L2 mRNA (PMID 33410021)
- bisphenol A diglycidyl ether affects the reaction [[cobaltous chloride co-treated with lipopolysaccharide, E coli O55-B5 co-treated with Phloretin] results in increased expression of NFKB1 mRNA] (PMID 32408695)
- bisphenol A diglycidyl ether affects the reaction [[cobaltous chloride co-treated with Phloretin] affects the expression of NFKB1 mRNA] (PMID 32408695)
- [cobaltous chloride co-treated with lipopolysaccharide, E coli O55-B5 co-treated with Phloretin] results in increased expression of NFKB1 mRNA (PMID 32408695)
- [cobaltous chloride co-treated with Phloretin] affects the expression of NFKB1 mRNA (PMID 32408695)
- bisphenol A diglycidyl ether affects the reaction [[cobaltous chloride co-treated with Phloretin] affects the expression of PPARG mRNA] (PMID 32408695)
- [cobaltous chloride co-treated with lipopolysaccharide, E coli O55-B5 co-treated with Phloretin] results in increased expression of PPARG mRNA (PMID 32408695)
- [cobaltous chloride co-treated with Phloretin] affects the expression of PPARG mRNA (PMID 32408695)
- bisphenol A diglycidyl ether inhibits the reaction [Phloretin inhibits the reaction [[cobaltous chloride co-treated with lipopolysaccharide, E coli O55-B5] results in increased phosphorylation of RELA protein]] (PMID 32408695)
- Phloretin inhibits the reaction [[cobaltous chloride co-treated with lipopolysaccharide, E coli O55-B5] results in increased phosphorylation of RELA protein] (PMID 32408695)
- Phloretin inhibits the reaction [Fluorouracil promotes the reaction [SLC2A2 protein results in increased uptake of 3-O-Methylglucose]] (PMID 15986457)
- Phloretin inhibits the reaction [SLC2A2 protein results in increased uptake of 3-O-Methylglucose] (PMID 15986457)
- Phloretin inhibits the reaction [SLC2A9 protein results in increased uptake of Uric Acid] (PMID 19587147)
- bisphenol A diglycidyl ether affects the reaction [[cobaltous chloride co-treated with lipopolysaccharide, E coli O55-B5 co-treated with Phloretin] results in increased expression of TNF mRNA] (PMID 32408695)
- [cobaltous chloride co-treated with lipopolysaccharide, E coli O55-B5 co-treated with Phloretin] results in increased expression of TNF mRNA (PMID 32408695)
- bisphenol A diglycidyl ether affects the reaction [[cobaltous chloride co-treated with lipopolysaccharide, E coli O55-B5 co-treated with Phloretin] results in increased expression of VEGFA mRNA] (PMID 32408695)
- bisphenol A diglycidyl ether affects the reaction [[cobaltous chloride co-treated with Phloretin] affects the expression of VEGFA mRNA] (PMID 32408695)
- bisphenol A diglycidyl ether inhibits the reaction [Phloretin promotes the reaction [[cobaltous chloride co-treated with lipopolysaccharide, E coli O55-B5] results in increased secretion of VEGFA protein]] (PMID 32408695)
- [cobaltous chloride co-treated with lipopolysaccharide, E coli O55-B5 co-treated with Phloretin] results in increased expression of VEGFA mRNA (PMID 32408695)
- [cobaltous chloride co-treated with Phloretin] affects the expression of VEGFA mRNA (PMID 32408695)
- Phloretin promotes the reaction [[cobaltous chloride co-treated with lipopolysaccharide, E coli O55-B5] results in increased secretion of VEGFA protein] (PMID 32408695)

Effects on cell and tissue processes:
- [sodium arsenite co-treated with Potassium Dichromate co-treated with Phloretin co-treated with biochanin A co-treated with coenzyme Q10] results in increased catalase activity, in Liver (PMID 39177155)
- [[sodium arsenite co-treated with Potassium Dichromate co-treated with Phloretin co-treated with biochanin A co-treated with coenzyme Q10] results in increased catalase activity] which results in increased activity of CAT protein, in Liver (PMID 39177155)
- Phloretin inhibits the reaction [Acetaminophen results in decreased cell growth], in Hepatocytes, Cells, Cultured (PMID 30287234)
- [coenzyme Q10 co-treated with biochanin A co-treated with Phloretin] promotes the reaction [[Potassium Dichromate affects cellular response to arsenic-containing substance] which results in decreased uptake of Arsenic], in Brain (PMID 35547012)
- Phloretin promotes the reaction [[Potassium Dichromate affects cellular response to arsenic-containing substance] which results in decreased uptake of Arsenic], in Brain (PMID 35547012)
- [coenzyme Q10 co-treated with biochanin A co-treated with Phloretin] inhibits the reaction [[sodium arsenite affects cellular response to chromate] which results in decreased uptake of Chromium], in Brain (PMID 35547012)
- Phloretin inhibits the reaction [[sodium arsenite affects cellular response to chromate] which results in decreased uptake of Chromium], in Brain (PMID 35547012)
- Phloretin inhibits the reaction [[sodium arsenite results in increased abundance of Arsenic] which results in increased cellular response to DNA damage stimulus], in Blood (PMID 33410021)
- [coenzyme Q10 co-treated with biochanin A co-treated with Phloretin] inhibits the reaction [[sodium arsenite co-treated with Potassium Dichromate] results in increased DNA catabolic process, endonucleolytic], in Blood Cells (PMID 35547012)
- [Phloretin co-treated with biochanin A co-treated with coenzyme Q10] inhibits the reaction [[sodium arsenite co-treated with Potassium Dichromate] results in increased DNA catabolic process, endonucleolytic], in Liver (PMID 39177155)
- Phloretin inhibits the reaction [[sodium arsenite co-treated with Potassium Dichromate] results in increased DNA catabolic process, endonucleolytic], in Blood Cells (PMID 35547012)
- [coenzyme Q10 co-treated with biochanin A co-treated with Phloretin] inhibits the reaction [[[sodium arsenite co-treated with Potassium Dichromate] affects glutathione metabolic process] which results in decreased abundance of Glutathione], in Brain (PMID 35547012)
- [Phloretin co-treated with biochanin A co-treated with coenzyme Q10] inhibits the reaction [[[sodium arsenite co-treated with Potassium Dichromate] affects glutathione metabolic process] which results in decreased abundance of Glutathione], in Liver (PMID 39177155)
- Phloretin inhibits the reaction [[[sodium arsenite results in increased abundance of Arsenic] which affects glutathione metabolic process] which results in decreased abundance of Glutathione], in Lung (PMID 33410021)
- [[sodium arsenite results in increased abundance of Arsenic] which co-treated with Phloretin] affects glutathione metabolic process, in Kidney (PMID 33410021)
- [[sodium arsenite results in increased abundance of Arsenic] which co-treated with Phloretin] affects glutathione metabolic process, in Brain (PMID 33410021)
- [[[sodium arsenite results in increased abundance of Arsenic] which co-treated with Phloretin] affects glutathione metabolic process] which affects the abundance of Glutathione, in Kidney (PMID 33410021)
- [[[sodium arsenite results in increased abundance of Arsenic] which co-treated with Phloretin] affects glutathione metabolic process] which results in increased abundance of Glutathione, in Brain (PMID 33410021)
- [Phloretin co-treated with biochanin A co-treated with coenzyme Q10] inhibits the reaction [[sodium arsenite co-treated with Potassium Dichromate] results in decreased glutathione transferase activity], in Liver (PMID 39177155)
- Phloretin inhibits the reaction [[sodium arsenite results in increased abundance of Arsenic] which results in decreased glutathione transferase activity], in Kidney (PMID 33410021)
- [[sodium arsenite results in increased abundance of Arsenic] which co-treated with Phloretin] results in increased glutathione transferase activity, in Liver (PMID 33410021)
- [[sodium arsenite results in increased abundance of Arsenic] which co-treated with Phloretin] results in increased glutathione transferase activity, in Lung (PMID 33410021)
- Phloretin inhibits the reaction [Acetaminophen results in increased lactate dehydrogenase activity], in Hepatocytes (PMID 30287234)
- Phloretin inhibits the reaction [[[sodium arsenite co-treated with Arsenic] affects lipid catabolic process] which results in increased abundance of Malondialdehyde], in Testis (PMID 33410021)
- [[sodium arsenite results in increased abundance of Arsenic] which co-treated with Phloretin] affects lipid catabolic process, in Liver (PMID 33410021)
- [[[sodium arsenite results in increased abundance of Arsenic] which co-treated with Phloretin] affects lipid catabolic process] which results in decreased abundance of Malondialdehyde, in Liver (PMID 33410021)
- [coenzyme Q10 co-treated with biochanin A co-treated with Phloretin] inhibits the reaction [[sodium arsenite co-treated with Potassium Dichromate] results in increased lipid oxidation], in Brain (PMID 35547012)
- [Phloretin co-treated with biochanin A co-treated with coenzyme Q10] inhibits the reaction [[[sodium arsenite co-treated with Potassium Dichromate] results in increased lipid oxidation] which results in increased abundance of Malondialdehyde], in Liver (PMID 39177155)
- Phloretin inhibits the reaction [[sodium arsenite co-treated with Potassium Dichromate] results in increased lipid oxidation], in Brain (PMID 35547012)
- Phloretin inhibits the reaction [[[sodium arsenite co-treated with Potassium Dichromate] results in increased lipid oxidation] which results in increased abundance of Malondialdehyde], in Liver (PMID 39177155)
- [Phloretin co-treated with biochanin A co-treated with coenzyme Q10] inhibits the reaction [[sodium arsenite co-treated with Potassium Dichromate] results in increased mononuclear cell migration], in Liver (PMID 39177155)
- [Phloretin co-treated with biochanin A co-treated with coenzyme Q10] inhibits the reaction [[sodium arsenite co-treated with Potassium Dichromate] results in increased necrotic cell death], in Liver (PMID 39177155)
- Phloretin inhibits the reaction [2,4,5,2',4',5'-hexachlorobiphenyl results in increased positive regulation of lipid storage], in 3T3-L1 Cells (PMID 39793953)
- Phloretin inhibits the reaction [1-Methyl-4-phenylpyridinium results in increased positive regulation of neuron death], in Substantia Nigra, Dopaminergic Neurons (PMID 29566083)
- [coenzyme Q10 co-treated with biochanin A co-treated with Phloretin] inhibits the reaction [[sodium arsenite co-treated with Potassium Dichromate] results in increased protein modification process], in Brain (PMID 35547012)
- Phloretin inhibits the reaction [[sodium arsenite co-treated with Potassium Dichromate] results in increased protein modification process], in Brain (PMID 35547012)
- [Phloretin co-treated with biochanin A co-treated with coenzyme Q10] inhibits the reaction [[sodium arsenite co-treated with Potassium Dichromate] results in increased protein oxidation], in Liver (PMID 39177155)
- Phloretin inhibits the reaction [[sodium arsenite results in increased abundance of Arsenic] which results in increased protein oxidation], in Testis (PMID 33410021)
- Phloretin inhibits the reaction [[sodium arsenite results in increased abundance of Arsenic] which results in increased protein oxidation], in Brain (PMID 33410021)
- Phloretin inhibits the reaction [[[cobaltous chloride co-treated with lipopolysaccharide, E coli O55-B5] results in increased reactive oxygen species metabolic process] which results in increased abundance of Reactive Oxygen Species], in 3T3-L1 Cells, Adipocytes (PMID 32408695)
- Phloretin results in decreased response to toxic substance, in Substantia Nigra (PMID 29566083)
- [Phloretin results in decreased response to toxic substance] which results in decreased susceptibility to 1-Methyl-4-phenylpyridinium, in Substantia Nigra (PMID 29566083)
- Phloretin inhibits the reaction [[sodium arsenite results in increased abundance of Arsenic] which results in decreased sperm motility], in Epididymis (PMID 33410021)
- [coenzyme Q10 co-treated with biochanin A co-treated with Phloretin] inhibits the reaction [[sodium arsenite co-treated with Potassium Dichromate] results in decreased superoxide dismutase activity], in Brain (PMID 35547012)
- [Phloretin co-treated with biochanin A co-treated with coenzyme Q10] inhibits the reaction [[sodium arsenite co-treated with Potassium Dichromate] results in decreased superoxide dismutase activity], in Liver (PMID 39177155)
- Phloretin inhibits the reaction [[sodium arsenite results in increased abundance of Arsenic] which results in decreased superoxide dismutase activity], in Brain (PMID 33410021)
